EC 1.14.14.3: bacterial luciferase

Other names: aldehyde monooxygenase; alkanal monooxygenase (FMN-linked)
Class: Oxidoreductases (EC 1.-.-.-) > Acting on paired donors, with incorporation or reduction of molecular oxygen. The oxygen incorporated need not be derived from O2 (EC 1.14.-.-) > With reduced flavin or flavoprotein as one donor, and incorporation of one atom of oxygen (EC 1.14.14.-)
Reaction catalysed:
- a long-chain fatty aldehyde + FMNH2 + O2 = a long-chain fatty acid + hnu + FMN + H2O + 2 H(+)
Rhea reactions: a long-chain fatty aldehyde + FMNH2 + O2 = a long-chain fatty acid + hnu + FMN + H2O + 2 H(+) (RHEA:17181)
Comments:
- The reaction sequence starts with the incorporation of a molecule of oxygen into reduced FMN bound to the enzyme, forming luciferase peroxyflavin.
- The peroxyflavin interacts with an aliphatic long-chain aldehyde, producing a highly fluorescent species believed to be luciferase hydroxyflavin.
- The enzyme is highly specific for reduced FMN and for long-chain aliphatic aldehydes with eight carbons or more.
- The highest efficiency is achieved with tetradecanal. cf. EC 1.13.12.18.

Swiss-Prot proteins (19 in 8 organisms):
- Aliivibrio fischeri (Vibrio fischeri): luxA (P19907), luxB (P19908)
- Kryptophanaron alfredi symbiont: luxA (P18299), luxB (P18300)
- Photobacterium leiognathi: luxA (P09140), luxA (P29238), luxB (P09141), luxB (P29239)
- Photobacterium phosphoreum: luxA (P24113), luxB (P12744)
- Photorhabdus laumondii subsp. laumondii (strain DSM 15139 / CIP 105565 / TT01) (Photorhabdus luminescens subsp. laumondii): luxA (Q7N575), luxB (Q7N574)
- Photorhabdus luminescens (Xenorhabdus luminescens): luxA (P19839), luxA (P23146), luxB (P19840), luxB (P23147)
- Vibrio cholerae: luxA (P24114)
- Vibrio harveyi (Beneckea harveyi): luxA (P07740), luxB (P07739)
